CYP11A1: pathway-derived functional interactions
Reactome functional interaction network. Organism: Homo sapiens.

- CYP11A1 is acted on by [expression control] CREB1, JUN, NFIC, NFKB1, SP1, SP3, TFAP2A.
- CYP11A1 is functionally linked, without direction, to [same complex] FDX1, FDX2, FDXR.